FnrN/FixK/AadR regulon
Rhizobium leguminosarum bv. viciae 3841, RegPrecise 3

Biological process: Oxidative stress response; Nitrogen fixation
Effector: Oxygen
Regulator family: CRP
Regulator locus tag: RL1880, pRL90019, pRL90025, RL2818
Regulog: FnrN/FixK/AadR - Rhizobiales
Regulator type: Transcription factor
Regulation mode: repressor (activator)
Size: 33 genes in 14 operons
Method: comparative genomics reconstruction; positions are relative to the first gene's start codon

Regulated operons:
Operon adhA
  Site: GCTTTGCGATGAATCAATGC at -79 (score 4.2)
  adhA (pRL90027): Alcohol dehydrogenase (EC 1.1.1.1), zinc containing
Operon hspC2
  Sites: GCCTTGTCCCAGGTCAATCC at -87 (score 4.7); GATTTGACGGTGATCAAAGA at -31 (score 4.8)
  hspC2 (RL1883): Small heat shock protein
Operon ccoG-ccoH-ccoI-ccoS-pRL100211
  Sites: AGTTTGACCTGCCTCAAAGA at -218 (score 5); CTCTTGATCTGCATCAAGGA at -69 (score 5.3)
  ccoG (pRL100208): Type cbb3 cytochrome oxidase biogenesis protein CcoG, involved in Cu oxidation
  ccoH (pRL100209): Type cbb3 cytochrome oxidase biogenesis protein CcoH
  ccoI (pRL100210): Type cbb3 cytochrome oxidase biogenesis protein CcoI; Copper-translocating P-type ATPase (EC 3.6.3.4)
  ccoS (pRL100210A): Type cbb3 cytochrome oxidase biogenesis protein CcoS, involved in heme b insertion
  pRL100211: transcriptional regulator, Crp/Fnr family
Operon ccoN-ccoO-ccoQ-ccoP
  Site: TCGTTGACGCAGATCAAGGC at -96 (score 5.2)
  ccoN (pRL100205): Cytochrome c oxidase subunit CcoN (EC 1.9.3.1)
  ccoO (pRL100206): Cytochrome c oxidase subunit CcoO (EC 1.9.3.1)
  ccoQ (pRL100206A): Cytochrome c oxidase subunit CcoQ (EC 1.9.3.1)
  ccoP (pRL100207): Cytochrome c oxidase subunit CcoP (EC 1.9.3.1)
Operon ccoG-ccoH-ccoI-ccoS-pRL90012
  Sites: AGTTTGACCGGTGTCAAGGA at -241 (score 4.8); TTCTTGATCTGCATCAAGGA at -69 (score 5.3)
  ccoG (pRL90015): Type cbb3 cytochrome oxidase biogenesis protein CcoG, involved in Cu oxidation
  ccoH (pRL90014): Type cbb3 cytochrome oxidase biogenesis protein CcoH
  ccoI (pRL90013): Type cbb3 cytochrome oxidase biogenesis protein CcoI; Copper-translocating P-type ATPase (EC 3.6.3.4)
  ccoS (pRL90012A): Type cbb3 cytochrome oxidase biogenesis protein CcoS, involved in heme b insertion
  pRL90012: transcriptional regulator, Crp/Fnr family
Operon ccoN-ccoO-ccoQ-ccoP
  Site: TTGTTGATGTAGATCAAGGA at -96 (score 5.2)
  ccoN (pRL90018): Cytochrome c oxidase subunit CcoN (EC 1.9.3.1)
  ccoO (pRL90017): Cytochrome c oxidase subunit CcoO (EC 1.9.3.1)
  ccoQ (pRL90016A): Cytochrome c oxidase subunit CcoQ (EC 1.9.3.1)
  ccoP (pRL90016): Cytochrome c oxidase subunit CcoP (EC 1.9.3.1)
Operon hemA
  Site: AACTTGATCAGGATCAATTA at -70 (score 5.3)
  hemA (pRL90008): 5-aminolevulinate synthase (EC 2.3.1.37)
Operon adhA
  Site: TGTTTGACCGGGATCAAGTC at -65 (score 5.2)
  adhA (RL1876): Alcohol dehydrogenase (EC 1.1.1.1), zinc containing
Operon osmY
  Site: TGCTTGATGAAGATCAACGA at -75 (score 5.2)
  osmY (RL1878): Osmotically inducible protein Y precursor
Operon cydR-cydD-cydC-cydA-cydB
  Site: GATTTGACCCAAGTCAAATT at -75 (score 5.1)
  cydR (pRL90275): Predicted transcriptional regulator, ArsR family
  cydD (pRL90276): ATP-binding/permease protein CydD
  cydC (pRL90277): ATP-binding/permease protein CydC
  cydA (pRL90278): Cytochrome d ubiquinol oxidase subunit I (EC 1.10.3.-)
  cydB (pRL90279): Cytochrome d ubiquinol oxidase subunit II (EC 1.10.3.-)
Operon fnrN
  Sites: GCTTTGATCTAGATCAAACA at -135 (score 5.7); AAATTGATAATCCTCAAGCG at -103 (score 4.2)
  fnrN (RL2818): Nitrogen fixation and oxygen response transcriptional regulator FnrN, Crp family
Operon fixKf-fixLf
  Site: TCCTTGATCTACATCAACAA at -121 (score 5.2)
  fixKf (pRL90019): Nitrogen fixation and oxygen response transcriptional regulator FixKf, Crp family
  fixLf (pRL90020): Two-component oxygen-sensor histidine kinase FixLf
Operon sinR
  Site: CCGTTGACCAAAATCAATTC at -96 (score 4.9)
  sinR (RL3726): Biofilm formation transcriptional regulator SinR, Crp Family
Operon COG2187
  Site: TCATTGATGCGCGTCAATGC at -60 (score 5)
  COG2187 (pRL90039): Predicted kinase
